A KEGG ortholog group

[Reactions catalysed]
* Protein N(pi)-phospho-L-histidine + D-Fructose <=> Protein histidine + D-Fructose 1-phosphate (R03232)

[Pathways]
* Fructose and mannose metabolism (map00051)
* Phosphotransferase system (PTS) (map02060)

[Functional classification]
* KEGG Orthology (KO) > Brite Hierarchies > Protein families: signaling and cellular processes > Transporters
* Transporters > Phosphotransferase system (PTS) > Enzyme II > Fructose-specific II component

The ortholog described above: fructose PTS system EIIC component
KEGG ortholog K11196
Symbol: levF

[Genes in model organisms]
* Bacillus subtilis subsp. subtilis 168: levF

[Cross-references]
* COG: COG3715
* GO: 0008982
* TC: 4.A.6.1.2

[References]
* Martin-Verstraete I et al. Levanase operon of Bacillus subtilis includes a fructose-specific phosphotransferase system regulating the expression of the operon. J Mol Biol 214:657-71 (1990) PMID:2117666
